Koduru2022 - Lactobacillus casei subsp. casei ATCC 393 (BioModels MODEL2210190001): Valine, leucine and isoleucine biosynthesis
Organism: Lacticaseibacillus casei
4 reactions and 2 genes.

1. isoleucine transaminase, EC 2.6.1.42
   2-Oxoglutarate + L-Isoleucine <=> (S)-3-Methyl-2-oxopentanoate + L-Glutamate  (cytoplasm)
   Genes: COBRAProtein358 [LBCZ_RS09375]

2. leucine transaminase, EC 2.6.1.6
   2-Oxoglutarate + L-Leucine <=> 4-Methyl-2-oxopentanoate + L-Glutamate  (cytoplasm)
   Genes: COBRAProtein358 [LBCZ_RS09375]

3. L-2-hydroxyisocaproate dehydrogenase, EC 1.1.1.1
   4-Methyl-2-oxopentanoate + H+ + NADH <=> L-2-hydroxyisocaproate + NAD+  (cytoplasm)
   Genes: COBRAProtein30 [LBCZ_RS12325]

4. valine transaminase, EC 2.6.1.42
   2-Oxoglutarate + L-Valine <=> 3-Methyl-2-oxobutanoate + L-Glutamate  (cytoplasm)
   Genes: COBRAProtein358 [LBCZ_RS09375]

Genes: COBRAProtein30, COBRAProtein358